Transcription factor: MSC (musculin)
Organism: Homo sapiens
Source: CollecTRI
Content: signed transcription factor to target gene interactions collected from curated and text-mined resources

Activated targets (6):
- CTLA4 (cytotoxic T-lymphocyte associated protein 4): TRRUST; PMID 19561533
- FOXP3 (forkhead box P3): TRRUST; PMID 19561533
- IFNG (interferon gamma): TRRUST; PMID 19561533
- IL10 (interleukin 10): TRRUST; PMID 19561533
- IL2RA (interleukin 2 receptor subunit alpha): TRRUST; PMID 19561533
- MMP2 (matrix metallopeptidase 2): TRRUST; PMID 18279606

Repressed targets (5):
- LTA (lymphotoxin alpha): CytReg, TRRUST; PMID 15052269
- CDC6 (cell division cycle 6): TRRUST; PMID 15213307
- CKM (creatine kinase, M-type): GOA; PMID 9892671
- MCM7 (minichromosome maintenance complex component 7): TRRUST; PMID 15213307
- CDC25A (cell division cycle 25A): TRRUST; PMID 15213307

Targets with no sign in the literature, counted as activated by default (19):
- ADH4 (alcohol dehydrogenase 4 (class II), pi polypeptide): ExTRI; PMID 7663308
- AIMP2 (aminoacyl tRNA synthetase complex interacting multifunctional protein 2): ExTRI; PMID 23159739
- AMY2A (amylase alpha 2A): ExTRI; PMID 19143991
- DKK1 (dickkopf Wnt signaling pathway inhibitor 1): TRRUST; PMID 19148141
- GOT1 (glutamic-oxaloacetic transaminase 1): ExTRI; PMID 16182522
- IBSP (integrin binding sialoprotein): ExTRI; PMID 20417614
- KRT8 (keratin 8): ExTRI; PMID 15554945
- MAPK1 (mitogen-activated protein kinase 1): ExTRI; PMID 23159739
- MSC (musculin): ExTRI; PMID 15554945, 21181499, 7663308
- MYOCD (myocardin): ExTRI; PMID 15014501
- NR1I3 (nuclear receptor subfamily 1 group I member 3): ExTRI; PMID 7752892
- PLAT (plasminogen activator, tissue type): ExTRI; PMID 15554945
- PTPRC (protein tyrosine phosphatase receptor type C): ExTRI; PMID 16277684
- RAP1A (RAP1A, member of RAS oncogene family): ExTRI; PMID 8830244
- RBFOX3 (RNA binding fox-1 homolog 3): ExTRI; PMID 7760837
- SHBG (sex hormone binding globulin): ExTRI; PMID 9259328
- TNFRSF19 (TNF receptor superfamily member 19): ExTRI; PMID 20223822
- TRIP10 (thyroid hormone receptor interactor 10): ExTRI; PMID 20727853
- UQCRQ (ubiquinol-cytochrome c reductase complex III subunit VII): ExTRI; PMID 1317009, 7588747, 8212892
